Proposed model
Programmed increases in LXRα induced by paternal alcohol use enhance offspring metabolic adaptation to high-fat diet induced obesity. Richard C. Chang, et al. Mol Metab. 2019 Dec;30:161-172. PMC6807343, F8

Proposed model. Programmed increases in hepatic LXRα suppress production of inflammatory cytokines, which relieves Ikkβ-mediated inhibition of the insulin signaling pathway and increases insulin sensitivity in the male offspring of alcohol-exposed sires.

Candidate Homo sapiens genes, from OCR of the figure and alias matching: IL1B, IL6, IRS1, TNF
